3-Sulfinoalanine (cpd00467) in ModelSEED biochemistry

formula C3H6NO4S, charge -1, mass 152.0; SMILES [NH3+][C@@H](CS(=O)[O-])C(=O)[O-]; InChIKey ADVPTQAUNPRNPO-REOHCLBHSA-M

Synonyms: (2R)-2-ammonio-3-sulfinatopropanoate; (2R)-2-azaniumyl-3-sulfinatopropanoate; 3-Sulfino-L-alanine; 3-Sulphino-L-alanine; 3-sulfino-L-alanine; 3-sulphino-L-alanine; L-Cysteinesulfinic acid; L-cysteine sulfinate

KEGG C00606; MetaCyc 3-SULFINOALANINE; ChEBI 61085; BiGG 3sala

Formed in:
- O2 + L-Cysteine => H+ + 3-Sulfinoalanine (rxn00645, EC 1.13.11.20)
- NADH + H+ + L-Cysteate => H2O + NAD + 3-Sulfinoalanine (rxn01758)
- H+ [inside] + 3-Sulfinoalanine [outside] <=> H+ [outside] + 3-Sulfinoalanine [inside] (rxn12567)
- H+ [inside] + 3-Sulfinoalanine [inside] <=> H+ [outside] + 3-Sulfinoalanine [outside] (rxn30230)
- 3-Sulfinoalanine [inside] <=> 3-Sulfinoalanine [outside] (rxn32994)
Consumed in:
- H+ + 3-Sulfinoalanine <=> L-Alanine + Sulfur dioxide (rxn00624, EC 4.1.1.12)
- H+ + 3-Sulfinoalanine => CO2 + Hypotaurine (rxn01784, EC 4.1.1.15, 4.1.1.29)
- H2O + NAD + 3-Sulfinoalanine <=> NADH + NH3 + H+ + 3-Sulfinopyruvate (rxn01905, EC 1.4.1.-)
- 2-Oxoglutarate + 3-Sulfinoalanine <=> L-Glutamate + 3-Sulfinopyruvate (rxn01906, EC 2.6.1.1)
- H2O + 3-Sulfinoalanine <=> L-Alanine + Sulfite (rxn26029, EC 4.4.1.-)
- 2-Oxoglutarate + 3-Sulfinoalanine <=> 3-Sulfinopyruvate + DL-Glutamate (rxn31663, EC 2.6.1.1)
- 3-Sulfinoalanine + L-Cysteine-Desulfurases <=> L-Alanine + SoxY-Systeine-Sulfinate (rxn60304)